Drug: Midodrine (INN)
KEGG drug D08220

## Properties
* Formula: C12H18N2O4
* Exact mass: 254.1267
* Mol weight: 254.28

## Efficacy
* Antihypotensive, alpha1-Adrenergic receptor agonist

## Targets
* ADRA1

## Pathways of the targets
* Calcium signaling pathway (hsa04020)
* Neuroactive ligand-receptor interaction (hsa04080)
* Vascular smooth muscle contraction (hsa04270)
* Salivary secretion (hsa04970)

## Interactions
* CYP inhibition: CYP2D6

## Class
* Cardiovascular agent
* DG01703  Cardiotonic
* DG01702  Phenethylamine cardiotonic
* DG01456  Adrenergic receptor agonist
* DG01450  alpha-Adrenergic receptor agonist
* DG01448  alpha1-Adrenergic receptor agonist
* Metabolizing enzyme inhibitor
* DG01645  CYP2D6 inhibitor

## Classification
* Anatomical Therapeutic Chemical (ATC) classification > C CARDIOVASCULAR SYSTEM > C01 CARDIAC THERAPY > C01C CARDIAC STIMULANTS EXCL. CARDIAC GLYCOSIDES > C01CA Adrenergic and dopaminergic agents > C01CA17 Midodrine
* Drug groups > Cardiovascular agent > DG01703  Cardiotonic > DG01702  Phenethylamine cardiotonic > DG00224  Midodrine
* Drug groups > Cardiovascular agent > DG01456  Adrenergic receptor agonist > DG01450  alpha-Adrenergic receptor agonist > DG01448  alpha1-Adrenergic receptor agonist > DG00224  Midodrine
* Drug groups > Metabolizing enzyme inhibitor > DG01645  CYP2D6 inhibitor > DG00224  Midodrine
* Target-based classification of drugs > G Protein-coupled receptors > Rhodopsin family > Adrenaline > ADRA1
* Drug metabolizing enzymes and transporters [br08309.html] > Drug metabolizing enzymes
* Prodrugs [br08324.html]

## Comment
* Phenethylamine derivative
* Active form of prodrug: Deglymidodrine
* Same as: C07890
* ATC code: C01CA17
* Chemical structure group: DG00224
* Product (DG00224): D01307<JP/US>

## Cross-references
* CAS: 42794-76-3
* PubChem: 96024908
* ChEBI: 6933
* LigandBox: D08220
* NIKKAJI: J16.460G
